Reactions and enzymes of one metabolic pathway
1. L-lysine = cadaverine + CO2
   enzyme: ornithine decarboxylase (EC 4.1.1.17) [Homo sapiens ODC1; Mus musculus Odc1; Saccharomyces cerevisiae S288C SPE1; Escherichia coli K-12 speC, speF]; lysine decarboxylase (EC 4.1.1.18) [Escherichia coli K-12 ldcC, cadA]; arginine decarboxylase (EC 4.1.1.19) [Escherichia coli K-12 adiA, speA; Arabidopsis thaliana ADC1, ADC2; Bacillus subtilis subsp. subtilis str. 168 speA]; adenosylmethionine decarboxylase (EC 4.1.1.50) [Homo sapiens AMD1; Mus musculus Amd1, Amd2; Saccharomyces cerevisiae S288C SPE2; Escherichia coli K-12 speD; Arabidopsis thaliana SAMDC1, SAMDC2, SAMDC3, SAMDC4; Bacillus subtilis subsp. subtilis str. 168 speH]; diaminobutyrate decarboxylase (EC 4.1.1.86); lysine/ornithine carboxy-lyase (EC 4.1.1.B12)
   note: natural substrates
   ids: KEGG R00462; MetaCyc LYSDECARBOX-RXN; SABIO-RK 899; BRENDA BR6435
2. cadaverine + dioxygen + reduced two electron carrier = N-hydroxycadaverine + H2O + oxidized electron carrier + H+
   enzyme: no enzyme assigned
   note: natural substrates, generic
   ids: MetaCyc RXN-10995
3. N-hydroxycadaverine + succinyl-CoA = N-hydroxy-N-succinylcadaverine + coenzyme A
   enzyme: no enzyme assigned
   note: natural substrates
   ids: MetaCyc RXN-10996
4. N-hydroxy-N-succinylcadaverine + ATP = pre-bisucaberin + AMP + diphosphate + H+
   enzyme: no enzyme assigned
   note: natural substrates
   ids: MetaCyc RXN-11014
5. pre-bisucaberin + ATP = bisucaberin + AMP + diphosphate + H+
   enzyme: no enzyme assigned
   note: natural substrates
   ids: MetaCyc RXN-11013
Gene names in square brackets are Swiss-Prot proteins with that EC number.

Pathway: bisucaberin biosynthesis (MetaCyc pathway; reactions matched in BKMS-react)